Regulon: ascR regulon
Species: Bacillus subtilis 168
Database: SubtiWiki
Description: alkyl-sulphur catabolism regulator, transcriptional activator (LysR family)
Regulator gene: transcriptional regulator of operon snaA-ytnM degrading cysteine-containing compounds (AscR-N-acetylcysteine)
Function: regulation of sulphur metabolism
Locus: BSU_29400

Activated targets (12):
Operon snaA-tcyJ-tcyK-tcyL-tcyM-tcyN-cmoO-cmoI-cmoJ-ribR-sndA-ytnM
  - snaA (BSU_29390), sulphur N-acetylase
  - tcyJ (BSU_29380), cystine and cysteinopantetheine ABC transporter (binding protein)
  - tcyK (BSU_29370), cystine and cysteinopantetheine ABC transporter (binding protein)
  - tcyL (BSU_29360), cystine and cysteinopantetheine ABC transporter (permease)
  - tcyM (BSU_29350), cystine and cysteinopantetheine ABC transporter (permease)
  - tcyN (BSU_29340), cystine and cysteinopantetheine ABC transporter (ATP-binding protein)
  - cmoO (BSU_29330), monooxygenase
  - cmoI (BSU_29320), glutaredoxin
  - cmoJ (BSU_29310), flavin-dependent monooxygenase
  - ribR (BSU_29300), riboflavin kinase with preference for dihydroriboflavin
  - sndA (BSU_29290), N-acetylcysteine deacetylase
  - ytnM (BSU_29280), unknown
